Xamoterol
Cavia, Comparative Toxicogenomics Database, MeSH D017307

Interactions in context:
- Xamoterol binds to and results in decreased activity of ADRB1 protein (PMID 2888869)
